Pathway figure: Approximate cellular concentrations of Hsp70, Hsp90, HOP, and CHIP, the various complexes they form, and their effects on the folding/degradation balance
Paper: Balance Between Folding and Degradation for Hsp90-Dependent Client Proteins: A Key Role for CHIP. Lenka Kundrat, et al. Biochemistry. ;49(35):7428-7438. PMC3141330, F6

Caption: Approximate cellular concentrations of Hsp70, Hsp90, HOP, and CHIP, the various complexes they form, and their effects on the folding/degradation balance. (A) Determination of the cellular concentrations of Hsp70, Hsp90, HOP, and CHIP under normal conditions and upon 17-AAG treatment using quantitative Western blot analysis. BT474 breast cancer cells were left untreated or treated with 0.178 µM 17-AAG for 7 or 14 hours. Total cell lysates from a known number of cells were loaded in each lane and blotted for various proteins. Increasing amount of purified recombinant Hsp70 (0.02, 0.06, 0.1, 0.3, 0.5 µg), Hsp90 (0.02, 0.06, 0.1, 0.14, 0.18 µg), HOP (0.005, 0.025, 0.045, 0.065, 0.085 µg), and CHIP (0.0003, 0.001, 0.002, 0.003 µg) were run along side for concentration calibration. Dashed line separates the endogenous from purified proteins. Cell lysates were also blotted for qualitative comparison of HER2 and GAPDH (loading control) levels. (B) A schematic depicting the approximate total cellular concentrations of Hsp70, Hsp90 dimer, HOP, and CHIP under normal conditions and the dissociation constants between interacting partners. Kd values for the interactions of CHIP with Hsp70 and Hsp90 are as determined here and those for the interactions of HOP with Hsp70 and Hsp90 are as reported (). (C) Calculated approximate concentrations of the various protein complexes formed by Hsp70, Hsp90, HOP, and CHIP as well as free protein components (not bound to a co-chaperone). Concentrations at normal conditions were calculated based on the total protein concentrations and dissociation constants in (B). Concentrations after 17-AAG treatment were calculated the same way; only the total Hsp70 concentration was increased from 10 µM to 39 µM. (D) A schematic depiction of the folding/degradation balance under normal conditions based on the concentrations shown in (C). In the cell, 10 µM Hsp70 is a component of various complexes depicted in the schematic along with their approximate concentrations: Hsp70 can be free of a co-chaperone, bound only to HOP, bound to HOP-Hsp90, or bound to CHIP. The folding process of a client protein bound to Hsp70, which is free of a co-chaperone or only bound to HOP (~ 9.48 µM), cannot be completed. Client protein bound to Hsp70 within the Hsp70/HOP/Hsp90 folding complex (~ 0.43 µM) will be passed from Hsp70 to Hsp90 for final steps of maturation. Client protein bound to Hsp70 which is associated with CHIP (~ 0.083 µM) will be ubiquitinated. Thus, a client protein is ~ 5 times more likely to be folded (outcome highlighted in bold) than ubiquitinated. There is, however, a low level of client protein ubiquitination. (E) A schematic depicting the shift to client protein degradation upon 17-AAG treatment based on the concentrations shown in (C). When Hsp90 is inhibited, the amount of Hsp70 which is a component of the Hsp70/HOP/Hsp90 folding complex (~ 0.83 µM) and Hsp70 which is part of the Hsp70/CHIP degradation complex (~ 0.095 µM) does not differ much from the amounts at normal conditions in (D). The client protein thus has a similar probability of encountering the Hsp70/HOP/Hsp90 folding complex or the Hsp70/CHIP ubiquitination complex under both conditions. Because Hsp90 is inhibited upon 17-AAG treatment, however, even if the client protein is bound to Hsp70/HOP/Hsp90 complex, its folding process will be initiated, but not completed. Although the probability of the client proteins to encounter the degradation complex is low, all proteins will ultimately be degraded, because there is no alternative pathway.
